Decrease of neuronal network function leads to Neurological disorder
Key event relationship 2953, AOP-Wiki
Upstream event: Decrease of neuronal network function
Downstream event: Neurological disorder

Part of:
- Excessive iron accumulation leading to neurological disorders (AOP 501)